One subsystem of OptFlux repository model iAbaylyiV4, a genome-scale metabolic model of Acinetobacter baylyi ADP1: 1 reaction and 1 gene.
The model file names no subsystems; reactions are grouped by the subsystem or pathway that their identifiers have in BiGG, VMH, KEGG or MetaCyc, so a group may be only a fragment of its pathway.

- ribose + atp -> ribose-5-phosphate + adp in the cytosol. ribokinase, encoded by rbsK.

Subsystem: ribose phosphorylation